L-arabitol:NADP+ 1-oxidoreductase
KEGG reaction R01759

Equation:
L-Arabitol + NADP+ <=> L-Arabinose + NADPH + H+

Compounds:
NADPH (C00005, C21H30N7O17P3)
NADP+ (C00006, C21H29N7O17P3)
H+ (C00080, H)
L-Arabinose (C00259, C5H10O5)
L-Arabitol (C00532, C5H12O5)

Substrate-product pairs:
NADPH / NADP+ (RC00001)
L-Arabinose / L-Arabitol (RC00133)

Pathways:
Pentose and glucuronate interconversions (map00040)
Metabolic pathways (map01100)

Enzymes:
aldose reductase (EC 1.1.1.21)
(EC 1.1.1.-)

Orthologs:
aldehyde reductase (AKR1B, K00011): human AKR1B1, AKR1B15, AKR1B10
D-xylose/L-arabinose reductase (NADPH) (XYRB, K26066)

Comment:
NAD+ (see R01758)

Cross-references:
RHEA: 25232
